MNXR154667: Aminopeptidase Gly Ser

Reaction: L glycinylserine + H2O = glycine + L-serine
Not balanced or not checked.

The same reaction in each source database:
- BiGG AMPTASEGS (Aminopeptidase Gly Ser): Glycine + L-Serine = H2O H2O + L glycinylserine
